# (S)-beta-tyrosine:[peptidyl-carrier protein] ligase (AMP-forming)
KEGG reaction R11367

Equation:
ATP + (S)-beta-Tyrosine + Peptidyl-carrier protein <=> AMP + Diphosphate + (S)-beta-Tyrosyl-[pcp]

Compounds:
- ATP (C00002, C10H16N5O13P3)
- Diphosphate (C00013, H4P2O7)
- AMP (C00020, C10H14N5O7P)
- Peptidyl-carrier protein (C21097, HSR)
- (S)-beta-Tyrosine (C21308, C9H11NO3)
- (S)-beta-Tyrosyl-[pcp] (C21309, C9H10NO2SR)

Substrate-product pairs:
- (S)-beta-Tyrosine / (S)-beta-Tyrosyl-[pcp] (RC00014)
- Peptidyl-carrier protein / (S)-beta-Tyrosyl-[pcp] (RC00039)

Pathways:
- Biosynthesis of enediyne antibiotics (map01059)
- Metabolic pathways (map01100)
- Biosynthesis of secondary metabolites (map01110)

Modules:
- C-1027 beta-amino acid moiety biosynthesis, tyrosine => 3-chloro-4,5-dihydroxy-beta-phenylalanyl-PCP (M00827)
- Maduropeptin beta-hydroxy acid moiety biosynthesis, tyrosine => 3-(4-hydroxyphenyl)-3-oxopropanoyl-PCP (M00828)

Enzymes:
- (EC 6.2.1.-)

Orthologs:
- (S)-beta-tyrosine adenylation enzyme (sgcC1, mdpC1, K21182)
